Schematical overview of the signaling pathway mediated by MC1R
SIGNALING PATHWAYS IN MELANOSOME BIOGENESIS AND PATHOLOGY. Maria Vittoria Schiaffino. Int J Biochem Cell Biol. ;42(7):1094-1104. PMC2885761, F2

Schematical overview of the signaling pathway mediated by MC1R. MC1R resides at the plasma membrane of melanocytes and is activated by melanocortins, in particular α-MSH, and inactivated by Agouti protein. To be fully effective, Agouti also needs Attractin, which helps Agouti binding to the receptor, and Mahogunin, which acts at the cytosolic side of the plasma membrane, most likely by competing with Gs for receptor binding. In addition, MC1R has a neutral agonist, β-Defensin, which interferes with both agonist and antagonist binding, thereby highlighting the high degree of constitutive activity of the receptor. The canonical pathway activated by MC1R leads to cAMP increase via Gs and adenylyl cyclase, and proceeds with CREB phosphorylation by PKA and transcription of downstream targets, in particular MITF. Increased MITF activity is further reinforced and regulated by cAMP-independent ERK activation, probably resulting from cross-talk between MC1R and the cKIT receptor. MITF binds to promoters and stimulates transcription of genes coding for melanosomal proteins implicated in the eumelanogenesis pathway, thus inducing a switch from pheomelanin to eumelain synthesis and increasing melanosome number, size and transport. MC1R signaling also reduces the generation of reactive oxygen species and enhances DNA repair mechanisms by still poorly understood mechanisms (not shown). PM, plasma membrane.

Text mining of the figure suggests these Homo sapiens genes: MC1R, MITF, RAB27A
